Pathway figure: Mφ-related inflammatory signaling pathways in NEC
Paper: New insights into intestinal macrophages in necrotizing enterocolitis: the multi-functional role and promising therapeutic application. Jiaqi Wei, et al. Front Immunol. 2023;14(9543):1261010. PMC10568316, F2
Possible Homo sapiens genes, matched automatically to the figure's text: HMGB1, TLR4, GSDMD, IRAK1, IRAK4, MYD88, TRAF6, NLRP3, TNF

Caption: Mφ-related inflammatory signaling pathways in NEC. During NEC, Mφs are activated under the stimulation of DAMPs/PAMPs, such as LPS, Cronobacter sakazakii, HMGB1 and lactate, that initiates the intestinal inflammation leading to NEC. (1) In Mφs, LPS binds to TLR4, then recruits MyD88 and IRAK1/IRAK4. These molecules activate TRAF6 which in turn activates the IKK complex and MAPK kinase. MAPK kinase subsequently phosphorylates JNK and p38 MAPK, which activate the transcription factor AP-1. The IKK complex allows hosphorylation of IκB and subsequently degraded following ubiquitination, resulting in the activation of NF-κB and the release of pro-inflammatory cytokines. (2) CS induces TLR4/MyD88 signaling in Mφs and up-regulates the expression of NF-κB, which triggeres NEC through the NLRP3/caspase-1 pyroptosis pathway. (3) HMGB1 promotes intestinal inflammation in NEC by activating NLRP3 through TLR4 and NF-κB signaling pathways; and HMGB1 promotes chemotaxis through RAGE pathway and activates NF-κB signaling pathway to induce inflammation. (4) Mφs uptake extracellular lactate via MCT to promote HMGB1 lactylation via a p300/CBP-dependent mechanism. Extracellular lactate is also recruited to the nucleus through GPR81 to stimulate the acetylation of HMGB1. Lactylated/acetylated HMGB1 is released into extracellular through exosomes secreted by Mφs to continue as DAMP.
